SNR64 (SGD:S000006455)
GO-CAM causal activity model. Organism: Saccharomyces cerevisiae S288C.

Annotated activities:
- SNR64 acts in rRNA methylation [mutant phenotype: PMID 10024243]
- SNR64 has rRNA 2'-O-ribose methylation guide activity [match to sequence model: PMID 10024243]
Other statements:
- SNR64 (located in nucleolus) [curator inference: PMID 10024243]
- SNR64 (part of box C/D methylation guide snoRNP complex) [curator inference: PMID 10024243]